Organism: Homo sapiens

Regulation collected from pathway and interaction resources:
1. SP1 (Transcription factor Sp1) activates [this gene product] [SPIKE; PMID 18243132]
2. Signalling regulators without a cited paper, each inhibits [this gene product]: SMARCA4 [Wang]
3. SP1 (Transcription factor Sp1) induces transcription of [this gene product] [ExTRI, TRRUST, DoRothEA confidence D; PMID 18243132, 23549828]
4. CREB1 (Cyclic AMP-responsive element-binding protein 1) induces transcription of [this gene product] [ExTRI, NTNU.Curated; PMID 18243132]
5. RBPJ (Recombining binding protein suppressor of hairless) represses transcription of [this gene product] [TFactS; PMID 15979417]
6. Binding partners, no direction known: BPTF [HINT, IntAct, SPIKE; PMID 14609955, 15640247, 35271311]

Intercellular roles and location: intracellular

Target: SMARCA1
Identifier: P28370
Protein name: SWI/SNF-related matrix-associated actin-dependent regulator of chromatin subfamily A member 1